TIM23 complex
Organism: Homo sapiens
Source: HGNC, mainclass

Members (12):
1. DNAJC19, GRPEL1, HSPA1A, HSPA1B, HSPA1L, PAM16, TIMM17A, TIMM17B, TIMM21, TIMM23, TIMM23B, TIMM44